Differentially expressed genes (red) in the neonatal respiratory distress syndrome group compared with the control group in the TNF signaling pathway
Messenger RNA sequencing reveals similar mechanisms between neonatal and acute respiratory distress syndrome. Hua Mei, et al. Mol Med Rep. 2018 Jan;17(1):59-70. PMC5780146, F5

Differentially expressed genes (red) in the neonatal respiratory distress syndrome group compared with the control group in the TNF signaling pathway. TNF, tumor necrosis factor; SOCS3, suppressor of cytokine signaling 3; IL18R1, interleukin 18 receptor 1; p38, mitogen-activated protein kinase 14.

Text mining of the figure suggests these Homo sapiens genes: TNF, CASP7, FADD, CA13, CASP3, CST2, ITCH, JAG1, IL6, NOD2, SELE, MLKL, TRAF2, TRAF3
